SynGO synapse annotation of Eif1ax
Organism: Mus musculus
Type: Gene Ontology causal activity model
Rationale: The protein co-purifies with post-synaptic densities in a purification scheme starting from juvenile mouse hippocampus, and is identified by mass spectrometry. - The protein is listed in Sup.Table S12 tab "other fractions" with the name IF1AX (Eukaryotic translation initiation factor 1A, X-chromosomal), row 2433.. Experimental description: "juvenile mouse hippocampus"

Annotated activities:
1. activity of Eif1ax [PMID 25211037]
   occurs in: synapse (part of hippocampal formation) [PMID 25211037]

Gene products: Eif1ax